Olfr211 (MGI:MGI:3030045)
Organism: Mus musculus
Type: Gene Ontology causal activity model

Annotated activities:
- Or13a1 acts causally upstream of or within G protein-coupled receptor signaling pathway [PMID 14611657]
- Or13a1 acts causally upstream of or within sensory perception of smell [PMID 14611657]
- Or13a1 has olfactory receptor activity [PMID 14611657]
Other statements:
- Or13a1 (located in membrane) [PMID 14611657]